Organism: Arabidopsis thaliana
Source: PlantRegMap (part 2 of 2)

- GHS1 (AT3G27160), Ribosomal protein S21 family protein: ChIP-seq (seedling)
- UKL5 (AT3G27440), uridine kinase-like 5: ChIP-seq (seedling)
- RPL12-A (AT3G27830), ribosomal protein L12-A: ChIP-seq (seedling)
- RPL12-C (AT3G27850), ribosomal protein L12-C: ChIP-seq (seedling)
- AT3G28200, Peroxidase superfamily protein: ChIP-seq (seedling)
- AT3G28670, oxidoreductase, zinc-binding dehydrogenase family protein: ChIP-seq (seedling)
- HMG (AT3G28730), high mobility group: ChIP-seq (seedling)
- CM1 (AT3G29200), chorismate mutase 1: ChIP-seq (seedling)
- AT3G29580, MATH domain/coiled-coil protein: ChIP-seq (seedling)
- AT3G30345, tRNA-Lys: ChIP-seq (seedling)
- AT3G43430, RING/U-box superfamily protein: ChIP-seq (seedling)
- AT3G43610, Spc97 / Spc98 family of spindle pole body (SBP) component: ChIP-seq (seedling)
- AT3G44050, P-loop containing nucleoside triphosphate hydrolases superfamily protein: ChIP-seq (seedling)
- AT3G44510, alpha/beta-Hydrolases superfamily protein: ChIP-seq (seedling)
- AT3G44590, 60S acidic ribosomal protein family: ChIP-seq (seedling)
- AT3G44610, Protein kinase superfamily protein: ChIP-seq (seedling)
- AT3G44850, Protein kinase superfamily protein: ChIP-seq (seedling)
- AT3G45050, uncharacterized protein: ChIP-seq (seedling)
- AT3G45638, ncRNA: ChIP-seq (seedling)
- MPK3 (AT3G45640), mitogen-activated protein kinase 3: ChIP-seq (seedling)
- AT3G46490, 2-oxoglutarate (2OG) and Fe(II)-dependent oxygenase superfamily protein: ChIP-seq (seedling)
- RPP13 (AT3G46530), NB-ARC domain-containing disease resistance protein: ChIP-seq (seedling)
- AT3G46770, AP2/B3-like transcriptional factor family protein: ChIP-seq (seedling)
- AT3G47020, F-box and associated interaction domains-containing protein: ChIP-seq (seedling)
- APC8 (AT3G48150), anaphase-promoting complex subunit 8: ChIP-seq (seedling)
- AT3G48275, tRNA-Thr: ChIP-seq (seedling)
- PIMT1 (AT3G48330), protein-l-isoaspartate methyltransferase 1: ChIP-seq (seedling)
- AT3G48400, Cysteine/Histidine-rich C1 domain family protein: ChIP-seq (seedling)
- AT3G48440, Zinc finger C-x8-C-x5-C-x3-H type family protein: ChIP-seq (seedling)
- AT3G48540, Cytidine/deoxycytidylate deaminase family protein: ChIP-seq (seedling)
- AT3G48940, Remorin family protein: ChIP-seq (seedling)
- AT3G49410, Transcription factor IIIC, subunit 5: ChIP-seq (seedling)
- AT3G50130, transmembrane protein, putative (DUF247): ChIP-seq (seedling)
- AT3G50270, HXXXD-type acyl-transferase family protein: ChIP-seq (seedling)
- AT3G50682: ChIP-seq (seedling)
- AT3G51171, F-box and associated interaction domains-containing protein: ChIP-seq (seedling)
- AT3G51280, Tetratricopeptide repeat (TPR)-like superfamily protein: ChIP-seq (seedling)
- TMT3 (AT3G51490), tonoplast monosaccharide transporter3: ChIP-seq (seedling)
- AT3G51650, stress response NST1-like protein: ChIP-seq (seedling)
- IMK2 (AT3G51740), inflorescence meristem receptor-like kinase 2: ChIP-seq (seedling)
- AT3G51890, Clathrin light chain protein: ChIP-seq (seedling)
- AT3G51930, Transducin/WD40 repeat-like superfamily protein: ChIP-seq (seedling)
- AT3G52050, 5'-3' exonuclease family protein: ChIP-seq (seedling)
- AT3G52670, miscRNA: ChIP-seq (seedling)
- AT3G52870, IQ calmodulin-binding motif family protein: ChIP-seq (seedling)
- STV1 (AT3G53020), Ribosomal protein L24e family protein: ChIP-seq (seedling)
- SRPK4 (AT3G53030), ser/arg-rich protein kinase 4: ChIP-seq (seedling)
- UGT73D1 (AT3G53150), UDP-glucosyl transferase 73D1: ChIP-seq (seedling)
- AT3G53640, Protein kinase superfamily protein: ChIP-seq (seedling)
- AT3G53650, Histone superfamily protein: ChIP-seq (seedling)
- AT3G53668: ChIP-seq (seedling)
- Fes1B (AT3G53800): ChIP-seq (seedling)
- AT3G53810, Concanavalin A-like lectin protein kinase family protein: ChIP-seq (seedling)
- AT3G53870, Ribosomal protein S3 family protein: ChIP-seq (seedling)
- AT3G54290, hemerythrin HHE cation-binding domain protein: ChIP-seq (seedling)
- AT3G54500, agglutinin-like protein: ChIP-seq (seedling)
- AT3G54510, Early-responsive to dehydration stress protein (ERD4): ChIP-seq (seedling)
- AT3G54750, downstream neighbor of Son: ChIP-seq (seedling)
- AT3G54790, ARM repeat superfamily protein: ChIP-seq (seedling)
- AT3G54830, Transmembrane amino acid transporter family protein: ChIP-seq (seedling)
- PUB14 (AT3G54850), plant U-box 14: ChIP-seq (seedling)
- SMZ (AT3G54990), Integrase-type DNA-binding superfamily protein: ChIP-seq (seedling)
- AT3G55240, Plant protein 1589 of unknown function: ChIP-seq (seedling)
- HEXO1 (AT3G55260), beta-hexosaminidase 1: ChIP-seq (seedling)
- ABCB20 (AT3G55320), P-glycoprotein 20: ChIP-seq (seedling)
- AT3G55960, Haloacid dehalogenase-like hydrolase (HAD) superfamily protein: ChIP-seq (seedling)
- AT3G56600, phosphatidylinositol 4-kinase gamma-like protein: ChIP-seq (seedling)
- CYP94D2 (AT3G56630), cytochrome P450, family 94, subfamily D, polypeptide 2: ChIP-seq (seedling)
- AT3G56870, uncharacterized protein: ChIP-seq (seedling)
- NRPE5 (AT3G57080), Eukaryotic rpb5 RNA polymerase subunit family protein: ChIP-seq (seedling)
- SDP1-LIKE (AT3G57140), sugar-dependent 1-like protein: ChIP-seq (seedling)
- AT3G57590, F-box and associated interaction domains-containing protein: ChIP-seq (seedling)
- AT3G57950, cotton fiber protein: ChIP-seq (seedling)
- PDCB5 (AT3G58100), plasmodesmata callose-binding protein 5: ChIP-seq (seedling)
- AT3G58110, uncharacterized protein: ChIP-seq (seedling)
- AT3G58540, uncharacterized protein: ChIP-seq (seedling)
- AT3G58760, Integrin-linked protein kinase family: ChIP-seq (seedling)
- UTR6 (AT3G59360), UDP-galactose transporter 6: ChIP-seq (seedling)
- CR4 (AT3G59420), crinkly4: ChIP-seq (seedling)
- AT3G59780, Rhodanese/Cell cycle control phosphatase superfamily protein: ChIP-seq (seedling)
- AT3G59870, uncharacterized protein: ChIP-seq (seedling)
- AT3G59910, Ankyrin repeat family protein: ChIP-seq (seedling)
- AT3G59950, Peptidase family C54 protein: ChIP-seq (seedling)
- AT3G60050, Pentatricopeptide repeat (PPR) superfamily protein: ChIP-seq (seedling)
- ATG8G (AT3G60640), Ubiquitin-like superfamily protein: ChIP-seq (seedling)
- AT3G60810, DUF1499 family protein: ChIP-seq (seedling)
- AT3G61010, Ferritin/ribonucleotide reductase-like family protein: ChIP-seq (seedling)
- SYP73 (AT3G61450), syntaxin of plants 73: ChIP-seq (seedling)
- AT3G62000, S-adenosyl-L-methionine-dependent methyltransferases superfamily protein: ChIP-seq (seedling)
- AT3G62220, Protein kinase superfamily protein: ChIP-seq (seedling)
- DAF1 (AT3G62230), F-box family protein: ChIP-seq (seedling)
- UBQ5 (AT3G62250), ubiquitin 5: ChIP-seq (seedling)
- AT3G62280, GDSL-like Lipase/Acylhydrolase superfamily protein: ChIP-seq (seedling)
- ARFA1E (AT3G62290), ADP-ribosylation factor A1E: ChIP-seq (seedling)
- AT3G62470, Pentatricopeptide repeat (PPR) superfamily protein: ChIP-seq (seedling)
- MBD4 (AT3G63030), methyl-CPG-binding domain 4: ChIP-seq (seedling)
- AT3G63052, uncharacterized protein: ChIP-seq (seedling)
- BIL4 (AT3G63310), Bax inhibitor-1 family protein: ChIP-seq (seedling)
- CYP86A2 (AT4G00360), cytochrome P450, family 86, subfamily A, polypeptide 2: ChIP-seq (seedling)
- AT4G00840, DHHC-type zinc finger family protein: ChIP-seq (seedling)
- GIF3 (AT4G00850), GRF1-interacting factor 3: ChIP-seq (seedling)
- ATOZI1 (AT4G00860), monopolar spindle protein (DUF1138): ChIP-seq (seedling)
- AT4G00895, ATPase, F1 complex, OSCP/delta subunit protein: ChIP-seq (seedling)
- AT4G00975, ncRNA: ChIP-seq (seedling)
- PYL7 (AT4G01026), PYR1-like 7: ChIP-seq (seedling)
- AT4G01740, Cysteine/Histidine-rich C1 domain family protein: ChIP-seq (seedling)
- AGY1 (AT4G01800), Albino or Glassy Yellow 1: ChIP-seq (seedling)
- AT4G01897, dihydroorotate dehydrogenase: ChIP-seq (seedling)
- AT4G01910, Cysteine/Histidine-rich C1 domain family protein: ChIP-seq (seedling)
- AT4G02030, Vps51/Vps67 family (components of vesicular transport) protein: ChIP-seq (seedling)
- GH9B13 (AT4G02290), glycosyl hydrolase 9B13: ChIP-seq (seedling)
- EID1 (AT4G02440), F-box family protein: ChIP-seq (seedling)
- PSAD-1 (AT4G02770), photosystem I subunit D-1: ChIP-seq (seedling)
- AT4G02800, GRIP/coiled-coil protein: ChIP-seq (seedling)
- AT4G03100, Rho GTPase activating protein with PAK-box/P21-Rho-binding domain-containing protein: ChIP-seq (seedling)
- AT4G04790, Tetratricopeptide repeat (TPR)-like superfamily protein: ChIP-seq (seedling)
- MSRB3 (AT4G04800), methionine sulfoxide reductase B3: ChIP-seq (seedling)
- AT4G05350, RING/U-box superfamily protein: ChIP-seq (seedling)
- PCN (AT4G07410), Transducin family protein / WD-40 repeat family protein: ChIP-seq (seedling)
- FBH2 (AT4G09180), basic helix-loop-helix (bHLH) DNA-binding superfamily protein: ChIP-seq (seedling)
- CPK4 (AT4G09570), calcium-dependent protein kinase 4: ChIP-seq (seedling)
- AT4G09580, SNARE associated Golgi protein family: ChIP-seq (seedling)
- AT4G10370, Cysteine/Histidine-rich C1 domain family protein: ChIP-seq (seedling)
- AT4G10550, Subtilase family protein: ChIP-seq (seedling)
- TBL23 (AT4G11090), TRICHOME BIREFRINGENCE-LIKE 23: ChIP-seq (seedling)
- AT4G11190, Disease resistance-responsive (dirigent-like protein) family protein: ChIP-seq (seedling)
- AT4G11350, transferring glycosyl group transferase (DUF604): ChIP-seq (seedling)
- CRK34 (AT4G11530), cysteine-rich RLK (RECEPTOR-like protein kinase) 34: ChIP-seq (seedling)
- AT4G11670, DNA topoisomerase 4 subunit B (DUF810): ChIP-seq (seedling)
- WRKY19 (AT4G12020), protein kinase family protein: ChIP-seq (seedling)
- CYP706A7 (AT4G12330), cytochrome P450, family 706, subfamily A, polypeptide 7: ChIP-seq (seedling)
- ORC1B (AT4G12620), origin of replication complex 1B: ChIP-seq (seedling)
- AT4G12640, RNA recognition motif (RRM)-containing protein: ChIP-seq (seedling)
- AT4G12735, uncharacterized protein: ChIP-seq (seedling)
- AT4G14000, Putative methyltransferase family protein: ChIP-seq (seedling)
- SBP1 (AT4G14030), S-ribonuclease binding protein 1: ChIP-seq (seedling)
- AT4G14230, CBS domain protein with a domain protein (DUF21): ChIP-seq (seedling)
- AT4G14310, Transducin/WD40 repeat-like superfamily protein: ChIP-seq (seedling)
- HCD1 (AT4G14440), 3-hydroxyacyl-CoA dehydratase 1: ChIP-seq (seedling)
- PPD1 (AT4G14713), TIFY domain/Divergent CCT motif family protein: ChIP-seq (seedling)
- AT4G14980, Cysteine/Histidine-rich C1 domain family protein: ChIP-seq (seedling)
- CCT2 (AT4G15130), phosphorylcholine cytidylyltransferase2: ChIP-seq (seedling)
- AT4G15140, uncharacterized protein: ChIP-seq (seedling)
- AT4G15240, glycosyltransferase (DUF604): ChIP-seq (seedling)
- AT4G15810, P-loop containing nucleoside triphosphate hydrolases superfamily protein: ChIP-seq (seedling)
- AT4G15820, ABC subfamily C protein: ChIP-seq (seedling)
- AT4G16450, NADH-ubiquinone oxidoreductase: ChIP-seq (seedling)
- AT4G17180, O-Glycosyl hydrolases family 17 protein: ChIP-seq (seedling)
- AT4G17245, RING/U-box superfamily protein: ChIP-seq (seedling)
- UCH3 (AT4G17510), ubiquitin C-terminal hydrolase 3: ChIP-seq (seedling)
- AT4G17560, Ribosomal protein L19 family protein: ChIP-seq (seedling)
- PYR1 (AT4G17870), Polyketide cyclase/dehydrase and lipid transport superfamily protein: ChIP-seq (seedling)
- SSP4b (AT4G18140), SCP1-like small phosphatase 4b: ChIP-seq (seedling)
- AT4G18220, Drug/metabolite transporter superfamily protein: ChIP-seq (seedling)
- RABA1e (AT4G18430), RAB GTPase homolog A1E: ChIP-seq (seedling)
- AT4G18520, Pentatricopeptide repeat (PPR) superfamily protein: ChIP-seq (seedling)
- ERD3 (AT4G19120), S-adenosyl-L-methionine-dependent methyltransferases superfamily protein: ChIP-seq (seedling)
- AT4G19140, exopolysaccharide production negative regulator: ChIP-seq (seedling)
- CYP707A1 (AT4G19230), cytochrome P450, family 707, subfamily A, polypeptide 1: ChIP-seq (seedling)
- AT4G19985, Acyl-CoA N-acyltransferases (NAT) superfamily protein: ChIP-seq (seedling)
- AT4G20770, Pentatricopeptide repeat (PPR) superfamily protein: ChIP-seq (seedling)
- B120 (AT4G21390), S-locus lectin protein kinase family protein: ChIP-seq (seedling)
- CRK29 (AT4G21410), cysteine-rich RLK (RECEPTOR-like protein kinase) 29: ChIP-seq (seedling)
- QQT2 (AT4G21800), P-loop containing nucleoside triphosphate hydrolases superfamily protein: ChIP-seq (seedling)
- MSRB7 (AT4G21830), methionine sulfoxide reductase B7: ChIP-seq (seedling)
- MBD1 (AT4G22745), methyl-CPG-binding domain 1: ChIP-seq (seedling)
- AT4G22850, SNARE associated Golgi protein family: ChIP-seq (seedling)
- EMB1290 (AT4G23250), cysteine-rich receptor-like protein kinase 17: ChIP-seq (seedling)
- AT4G23460, Adaptin family protein: ChIP-seq (seedling)
- AT4G24275, uncharacterized protein: ChIP-seq (seedling)
- AT4G24370, uncharacterized protein: ChIP-seq (seedling)
- AT4G24380, dihydrofolate reductase: ChIP-seq (seedling)
- DIC2 (AT4G24570), dicarboxylate carrier 2: ChIP-seq (seedling)
- PAP24 (AT4G24890), purple acid phosphatase 24: ChIP-seq (seedling)
- TTL (AT4G24900), coiled coil protein: ChIP-seq (seedling)
- MC2 (AT4G25110), metacaspase 2: ChIP-seq (seedling)
- SRS2 (AT4G25120), P-loop containing nucleoside triphosphate hydrolases superfamily protein: ChIP-seq (seedling)
- AT4G25433, peptidoglycan-binding LysM domain-containing protein: ChIP-seq (seedling)
- ACD1-LIKE (AT4G25650), ACD1-like protein: ChIP-seq (seedling)
- AT4G25660, PPPDE putative thiol peptidase family protein: ChIP-seq (seedling)
- CK1 (AT4G26100), casein kinase 1: ChIP-seq (seedling)
- AT4G26483, nicotianamine synthase: ChIP-seq (seedling)
- SUMO1 (AT4G26840), small ubiquitin-like modifier 1: ChIP-seq (seedling)
- AT4G26910, Dihydrolipoamide succinyltransferase: ChIP-seq (seedling)
- AT4G27020, inositol-1,4,5-trisphosphate 5-phosphatase: ChIP-seq (seedling)
- SESA1 (AT4G27140), seed storage albumin 1: ChIP-seq (seedling)
- PRA1.H (AT4G27540), prenylated RAB acceptor 1.H: ChIP-seq (seedling)
- AT4G27880, Protein with RING/U-box and TRAF-like domain: ChIP-seq (seedling)
- AT4G28180, uncharacterized protein: ChIP-seq (seedling)
- NDB1 (AT4G28220), NAD(P)H dehydrogenase B1: ChIP-seq (seedling)
- AAC3 (AT4G28390), ADP/ATP carrier 3: ChIP-seq (seedling)
- RPT2a (AT4G29040), regulatory particle AAA-ATPase 2A: ChIP-seq (seedling)
- AT4G30010, ATP-dependent RNA helicase: ChIP-seq (seedling)
- RUXF (AT4G30220), small nuclear ribonucleoprotein F: ChIP-seq (seedling)
- AT4G30320, CAP (Cysteine-rich secretory proteins, Antigen 5, and Pathogenesis-related 1 protein) superfamily protein: ChIP-seq (seedling)
- BRS1 (AT4G30610), alpha/beta-Hydrolases superfamily protein: ChIP-seq (seedling)
- AT4G30650, Low temperature and salt responsive protein family: ChIP-seq (seedling)
- AT4G30680, Initiation factor eIF-4 gamma, MA3: ChIP-seq (seedling)
- AT4G30690, Translation initiation factor 3 protein: ChIP-seq (seedling)
- SDG4 (AT4G30860), SET domain group 4: ChIP-seq (seedling)
- AT4G31000, Calmodulin-binding protein: ChIP-seq (seedling)
- AT4G31240, protein kinase C-like zinc finger protein: ChIP-seq (seedling)
- AT4G31248, ncRNA: ChIP-seq (seedling)
- AT4G31360, selenium binding protein: ChIP-seq (seedling)
- AT4G31470, CAP (Cysteine-rich secretory proteins, Antigen 5, and Pathogenesis-related 1 protein) superfamily protein: ChIP-seq (seedling)
- AT4G31760, peroxidase superfamily protein: ChIP-seq (seedling)
- AT4G31810, ATP-dependent caseinolytic (Clp) protease/crotonase family protein: ChIP-seq (seedling)
- APX6 (AT4G32320), ascorbate peroxidase 6: ChIP-seq (seedling)
- SHS1 (AT4G32400), Mitochondrial substrate carrier family protein: ChIP-seq (seedling)
- AT4G32680, uncharacterized protein: ChIP-seq (seedling)
- GLB3 (AT4G32690), hemoglobin 3: ChIP-seq (seedling)
- PFK6 (AT4G32840), phosphofructokinase 6: ChIP-seq (seedling)
- GLDP1 (AT4G33010), glycine decarboxylase P-protein 1: ChIP-seq (seedling)
- AT4G33160, F-box family protein: ChIP-seq (seedling)
- AT4G33400, Vacuolar import/degradation, Vid27-related protein: ChIP-seq (seedling)
- SPPL1 (AT4G33410), SIGNAL PEPTIDE PEPTIDASE-LIKE 1: ChIP-seq (seedling)
- AT4G33625, vacuole protein: ChIP-seq (seedling)
- AGD2 (AT4G33680), Pyridoxal phosphate (PLP)-dependent transferases superfamily protein: ChIP-seq (seedling)
- AT4G34090, cyclin delta-3: ChIP-seq (seedling)
- RRTF1 (AT4G34410), redox responsive transcription factor 1: ChIP-seq (seedling)
- CHB3 (AT4G34430), DNA-binding family protein: ChIP-seq (seedling)
- AT4G34560, uncharacterized protein: ChIP-seq (seedling)
- AT4G34770, SAUR-like auxin-responsive protein family: ChIP-seq (seedling)
- MRL1 (AT4G34830), Pentatricopeptide repeat (PPR) superfamily protein: ChIP-seq (seedling)
- AT4G34881, uncharacterized protein: ChIP-seq (seedling)
- IDH1 (AT4G35260), isocitrate dehydrogenase 1: ChIP-seq (seedling)
- AT4G35410, Clathrin adaptor complex small chain family protein: ChIP-seq (seedling)
- NTRB (AT4G35460), NADPH-dependent thioredoxin reductase B: ChIP-seq (seedling)
- AT4G35540, POLLEN-EXPRESSED TRANSCRIPTION FACTOR 2: ChIP-seq (seedling)
- AT4G35690, hypothetical protein (DUF241): ChIP-seq (seedling)
- AT4G35725, uncharacterized protein: ChIP-seq (seedling)
- AT4G35730, Regulator of Vps4 activity in the MVB pathway protein: ChIP-seq (seedling)
- AT4G36010, Pathogenesis-related thaumatin superfamily protein: ChIP-seq (seedling)
- AT4G36150, Disease resistance protein (TIR-NBS-LRR class) family: ChIP-seq (seedling)
- APP1 (AT4G36760), aminopeptidase P1: ChIP-seq (seedling)
- PLP1 (AT4G37070), Acyl transferase/acyl hydrolase/lysophospholipase superfamily protein: ChIP-seq (seedling)
- MEE69 (AT4G37140), alpha/beta-Hydrolases superfamily protein: ChIP-seq (seedling)
- AT4G37290, uncharacterized protein: ChIP-seq (seedling)
- HAT22 (AT4G37790), Homeobox-leucine zipper protein family: ChIP-seq (seedling)
- SHM1 (AT4G37930), serine transhydroxymethyltransferase 1: ChIP-seq (seedling)
- AT4G38040, Exostosin family protein: ChIP-seq (seedling)
- FRS9 (AT4G38170), FAR1-related sequence 9: ChIP-seq (seedling)
- FRS5 (AT4G38180), FAR1-related sequence 5: ChIP-seq (seedling)
- AT4G38330, hemolysin-III integral membrane-like protein: ChIP-seq (seedling)
- AT4G38820, uncharacterized protein: ChIP-seq (seedling)
- AT4G38890, FMN-linked oxidoreductases superfamily protein: ChIP-seq (seedling)
- BPC5 (AT4G38910), basic pentacysteine 5: ChIP-seq (seedling)
- AT4G38930, Ubiquitin fusion degradation UFD1 family protein: ChIP-seq (seedling)
- AT4G39130, Dehydrin family protein: ChIP-seq (seedling)
- AT4G39150, DNAJ heat shock N-terminal domain-containing protein: ChIP-seq (seedling)
- WRKY13 (AT4G39410), WRKY DNA-binding protein 13: ChIP-seq (seedling)
- AT4G39550, Galactose oxidase/kelch repeat superfamily protein: ChIP-seq (seedling)
- PnsL4 (AT4G39710), FK506-binding protein 16-2: ChIP-seq (seedling)
- HCC2 (AT4G39740), Thioredoxin superfamily protein: ChIP-seq (seedling)
- AT4G40080, ENTH/ANTH/VHS superfamily protein: ChIP-seq (seedling)
- AT5G01030, enolase, putative (DUF3527): ChIP-seq (seedling)
- AT5G01170, hypothetical protein (DUF740): ChIP-seq (seedling)
- TBL35 (AT5G01620), TRICHOME BIREFRINGENCE-LIKE 35: ChIP-seq (seedling)
- AT5G01910, myelin transcription factor: ChIP-seq (seedling)
- OHP (AT5G02120), one helix protein: ChIP-seq (seedling)
- PCS1 (AT5G02190), Eukaryotic aspartyl protease family protein: ChIP-seq (seedling)
- ABCI20 (AT5G02270), non-intrinsic ABC protein 9: ChIP-seq (seedling)
- CDL1 (AT5G02800), Protein kinase superfamily protein: ChIP-seq (seedling)
- IMPA-9 (AT5G03070), importin alpha isoform 9: ChIP-seq (seedling)
- SBE2.2 (AT5G03650), starch branching enzyme 2.2: ChIP-seq (seedling)
- GYRB2 (AT5G04130), DNA GYRASE B2: ChIP-seq (seedling)
- BHLH101 (AT5G04150), basic helix-loop-helix (bHLH) DNA-binding superfamily protein: ChIP-seq (seedling)
- AT5G04860, splicing factor 3A subunit: ChIP-seq (seedling)
- AT5G04920, EAP30/Vps36 family protein: ChIP-seq (seedling)
- AT5G05010, clathrin adaptor complexes medium subunit family protein: ChIP-seq (seedling)
- CHIL (AT5G05270), Chalcone-flavanone isomerase family protein: ChIP-seq (seedling)
- AT5G05310, TLC ATP/ADP transporter: ChIP-seq (seedling)
- AT5G05435, ncRNA: ChIP-seq (seedling)
- AT5G05510, Mad3/BUB1 homology region 1: ChIP-seq (seedling)
- NFXL2 (AT5G05660), NF-X1-type zinc finger protein NFXL2: ChIP-seq (seedling)
- ATE1 (AT5G05700), arginine-tRNA protein transferase 1: ChIP-seq (seedling)
- MYB33 (AT5G06100), myb domain protein 33: ChIP-seq (seedling)
- AT5G06220, LETM1-like protein: ChIP-seq (seedling)
- AT5G06810, transcription termination factor family protein: ChIP-seq (seedling)
- AT5G07870, HXXXD-type acyl-transferase family protein: ChIP-seq (seedling)
- AT5G07970, dentin sialophosphoprotein-like protein: ChIP-seq (seedling)
- YLS8 (AT5G08290), mRNA splicing factor, thioredoxin-like U5 snRNP: ChIP-seq (seedling)
- AT5G08580, Calcium-binding EF hand family protein: ChIP-seq (seedling)
- AT5G09430, alpha/beta-Hydrolases superfamily protein: ChIP-seq (seedling)
- TPPI (AT5G10100), Haloacid dehalogenase-like hydrolase (HAD) superfamily protein: ChIP-seq (seedling)
- AT5G10310, EPIDERMAL PATTERNING FACTOR-like protein: ChIP-seq (seedling)
- AT5G10410, ENTH/ANTH/VHS superfamily protein: ChIP-seq (seedling)
- AT5G10745, uncharacterized protein: ChIP-seq (seedling)
- AT5G10880, tRNA synthetase-related / tRNA ligase-like protein: ChIP-seq (seedling)
- AT5G11020, Protein kinase superfamily protein: ChIP-seq (seedling)
- UAP56b (AT5G11200), DEAD/DEAH box RNA helicase family protein: ChIP-seq (seedling)
- AT5G11250, Disease resistance protein (TIR-NBS-LRR class): ChIP-seq (seedling)
- HY5 (AT5G11260), Basic-leucine zipper (bZIP) transcription factor family protein: ChIP-seq (seedling)
- AT5G11850, Protein kinase superfamily protein: ChIP-seq (seedling)
- AT5G11980, conserved oligomeric Golgi complex component-related / COG complex component-like protein: ChIP-seq (seedling)
- AT5G12150, Rho GTPase activation protein (RhoGAP) with PH domain-containing protein: ChIP-seq (seedling)
- AT5G12970, Calcium-dependent lipid-binding (CaLB domain) plant phosphoribosyltransferase family protein: ChIP-seq (seedling)
- AT5G13250, RING finger protein: ChIP-seq (seedling)
- AT5G13260, myosin: ChIP-seq (seedling)
- AT5G13660, N-lysine methyltransferase: ChIP-seq (seedling)
- AT5G14440, Surfeit locus protein 2 (SURF2): ChIP-seq (seedling)
- AT5G14700, NAD(P)-binding Rossmann-fold superfamily protein: ChIP-seq (seedling)
- MYB66 (AT5G14750), myb domain protein 66: ChIP-seq (seedling)
- AT5G14880, Potassium transporter family protein: ChIP-seq (seedling)
- AT5G15240, Transmembrane amino acid transporter family protein: ChIP-seq (seedling)
- AT5G15500, Ankyrin repeat family protein: ChIP-seq (seedling)
- SEP1 (AT5G15800), K-box region and MADS-box transcription factor family protein: ChIP-seq (seedling)
- AT5G15820, RING/U-box superfamily protein: ChIP-seq (seedling)
- AT5G16220, Octicosapeptide/Phox/Bem1p family protein: ChIP-seq (seedling)
- AT5G16350, O-acyltransferase (WSD1-like) family protein: ChIP-seq (seedling)
- TOZ (AT5G16750), Transducin family protein / WD-40 repeat family protein: ChIP-seq (seedling)
- ITPK1 (AT5G16760), Inositol 1,3,4-trisphosphate 5/6-kinase family protein: ChIP-seq (seedling)
- WOX12 (AT5G17810), WUSCHEL related homeobox 12: ChIP-seq (seedling)
- NAC088 (AT5G18300), NAC domain containing protein 88: ChIP-seq (seedling)
- NUFIP (AT5G18440), GATA zinc finger protein: ChIP-seq (seedling)
- PGSIP6 (AT5G18480), plant glycogenin-like starch initiation protein 6: ChIP-seq (seedling)
- AT5G18780, F-box/RNI-like superfamily protein: ChIP-seq (seedling)
- AT5G18840, Major facilitator superfamily protein: ChIP-seq (seedling)
- AT5G18850, Low-density receptor-like protein: ChIP-seq (seedling)
- AT5G18920, Cox19-like CHCH family protein: ChIP-seq (seedling)
- AT5G18950, Tetratricopeptide repeat (TPR)-like superfamily protein: ChIP-seq (seedling)
- FRS12 (AT5G18960), FAR1-related sequence 12: ChIP-seq (seedling)
- AT5G19050, alpha/beta-Hydrolases superfamily protein: ChIP-seq (seedling)
- KAPP (AT5G19280), kinase associated protein phosphatase: ChIP-seq (seedling)
- AT5G19430, RING/U-box superfamily protein: ChIP-seq (seedling)
- AT5G19570, uncharacterized protein: ChIP-seq (seedling)
- STT3A (AT5G19690), staurosporin and temperature sensitive 3-like A: ChIP-seq (seedling)
- RAP2.11 (AT5G19790), uncharacterized protein: ChIP-seq (seedling)
- RAN-1 (AT5G20010), RAS-related nuclear protein-1: ChIP-seq (seedling)
- AT5G20060, alpha/beta-Hydrolases superfamily protein: ChIP-seq (seedling)
- NUDX19 (AT5G20070), nudix hydrolase homolog 19: ChIP-seq (seedling)
- AL5 (AT5G20510), alfin-like 5: ChIP-seq (seedling)
- CRR42 (AT5G20935), DUF3148 family protein: ChIP-seq (seedling)
- YLMG2 (AT5G21920), YGGT family protein: ChIP-seq (seedling)
- AT5G21950, alpha/beta-Hydrolases superfamily protein: ChIP-seq (seedling)
- RFC1 (AT5G22010), replication factor C1: ChIP-seq (seedling)
- DPB2 (AT5G22110), DNA polymerase epsilon subunit B2: ChIP-seq (seedling)
- AT5G22270, uncharacterized protein: ChIP-seq (seedling)
- VAMP714 (AT5G22360), vesicle-associated membrane protein 714: ChIP-seq (seedling)
- QQT1 (AT5G22370), P-loop containing nucleoside triphosphate hydrolases superfamily protein: ChIP-seq (seedling)
- AT5G22460, alpha/beta-Hydrolases superfamily protein: ChIP-seq (seedling)
- FAR1 (AT5G22500), fatty acid reductase 1: ChIP-seq (seedling)
- AT5G22608, uncharacterized protein: ChIP-seq (seedling)
- AT5G22730, F-box/RNI-like/FBD-like domains-containing protein: ChIP-seq (seedling)
- MYB37 (AT5G23000), myb domain protein 37: ChIP-seq (seedling)
- AT5G23340, RNI-like superfamily protein: ChIP-seq (seedling)
- HMGB6 (AT5G23420), high-mobility group box 6: ChIP-seq (seedling)
- MIND (AT5G24020), septum site-determining protein (MIND): ChIP-seq (seedling)
- AT5G24155, FAD/NAD(P)-binding oxidoreductase family protein: ChIP-seq (seedling)
- AT5G24610, cyclic AMP-responsive element-binding protein: ChIP-seq (seedling)
- AT5G24650, Mitochondrial import inner membrane translocase subunit Tim17/Tim22/Tim23 family protein: ChIP-seq (seedling)
- AT5G24990, enhanced disease resistance-like protein (DUF1336): ChIP-seq (seedling)
- DGR2 (AT5G25460), transmembrane protein, putative (Protein of unknown function, DUF642): ChIP-seq (seedling)
- RD22 (AT5G25610), BURP domain-containing protein: ChIP-seq (seedling)
- AT5G26010, Protein phosphatase 2C family protein: ChIP-seq (seedling)
- AT5G26680, 5'-3' exonuclease family protein: ChIP-seq (seedling)
- SHM2 (AT5G26780), serine hydroxymethyltransferase 2: ChIP-seq (seedling)
- DEG14 (AT5G27660), Trypsin family protein with PDZ domain-containing protein: ChIP-seq (seedling)
- HTA7 (AT5G27670), histone H2A 7: ChIP-seq (seedling)
- AT5G27980, Seed maturation protein: ChIP-seq (seedling)
- AT5G28040, DNA-binding storekeeper protein-related transcriptional regulator: ChIP-seq (seedling)
- AT5G28610, LOW protein: ATP-dependent RNA helicase DRS1-like protein: ChIP-seq (seedling)
- BZO2H3 (AT5G28770), bZIP transcription factor family protein: ChIP-seq (seedling)
- PAA1 (AT5G35590), proteasome alpha subunit A1: ChIP-seq (seedling)
- AT5G35740, Carbohydrate-binding X8 domain superfamily protein: ChIP-seq (seedling)
- AT5G35995, F-box/RNI-like superfamily protein: ChIP-seq (seedling)
- AT5G36920, uncharacterized protein: ChIP-seq (seedling)
- EMB1467 (AT5G37510), NADH-ubiquinone dehydrogenase: ChIP-seq (seedling)
- AT5G37795, tRNA-Asn: ChIP-seq (seedling)
- AT5G37980, Zinc-binding dehydrogenase family protein: ChIP-seq (seedling)
- AT5G38040, UDP-Glycosyltransferase superfamily protein: ChIP-seq (seedling)
- AT5G38320, uncharacterized protein: ChIP-seq (seedling)
- RBCS2B (AT5G38420), Ribulose bisphosphate carboxylase (small chain) family protein: ChIP-seq (seedling)
- AT5G38550, Mannose-binding lectin superfamily protein: ChIP-seq (seedling)
- AT5G39020, Malectin/receptor-like protein kinase family protein: ChIP-seq (seedling)
- EXPA25 (AT5G39300), expansin A25: ChIP-seq (seedling)
- AT5G39580, Peroxidase superfamily protein: ChIP-seq (seedling)
- AT5G39850, Ribosomal protein S4: ChIP-seq (seedling)
- RLP54 (AT5G40170), receptor like protein 54: ChIP-seq (seedling)
- AT5G40180, Pmr5/Cas1p GDSL/SGNH-like acyl-esterase family protein: ChIP-seq (seedling)
- UMAMIT42 (AT5G40210), nodulin MtN21 /EamA-like transporter family protein: ChIP-seq (seedling)
- PBB2 (AT5G40580), 20S proteasome beta subunit PBB2: ChIP-seq (seedling)
- G6PD6 (AT5G40760), glucose-6-phosphate dehydrogenase 6: ChIP-seq (seedling)
- AT5G42110, uncharacterized protein: ChIP-seq (seedling)
- AT5G42930, alpha/beta-Hydrolases superfamily protein: ChIP-seq (seedling)
- AT5G43440, 2-oxoglutarate (2OG) and Fe(II)-dependent oxygenase superfamily protein: ChIP-seq (seedling)
- AT5G44570, uncharacterized protein: ChIP-seq (seedling)
- AT5G44680, DNA glycosylase superfamily protein: ChIP-seq (seedling)
- AT5G44710, 37S ribosomal protein S27: ChIP-seq (seedling)
- AT5G45020, Glutathione S-transferase family protein: ChIP-seq (seedling)
- RPA70C (AT5G45400), Replication factor-A protein 1-like protein: ChIP-seq (seedling)
- AT5G45950, GDSL-like Lipase/Acylhydrolase superfamily protein: ChIP-seq (seedling)
- bHLH071 (AT5G46690), beta HLH protein 71: ChIP-seq (seedling)
- AT5G47030, ATPase, F1 complex, delta/epsilon subunit: ChIP-seq (seedling)
- AT5G47090, coiled-coil protein: ChIP-seq (seedling)
- TIP2;3 (AT5G47450), tonoplast intrinsic protein 2;3: ChIP-seq (seedling)
- PGLP2 (AT5G47760), 2-phosphoglycolate phosphatase 2: ChIP-seq (seedling)
- CYP705A5 (AT5G47990), cytochrome P450, family 705, subfamily A, polypeptide 5: ChIP-seq (seedling)
- AT5G48205, zinc ion binding protein: ChIP-seq (seedling)
- ADG1 (AT5G48300), ADP glucose pyrophosphorylase 1: ChIP-seq (seedling)
- AT5G48480, Lactoylglutathione lyase / glyoxalase I family protein: ChIP-seq (seedling)
- AT5G48657, defense protein-like protein: ChIP-seq (seedling)
- HCT (AT5G48930), hydroxycinnamoyl-CoA shikimate/quinate hydroxycinnamoyl transferase: ChIP-seq (seedling)
- GEX2 (AT5G49150), gamete expressed 2: ChIP-seq (seedling)
- AT5G49152, ncRNA: ChIP-seq (seedling)
- MET1 (AT5G49160), methyltransferase 1: ChIP-seq (seedling)
- SHV2 (AT5G49270), COBRA-like extracellular glycosyl-phosphatidyl inositol-anchored protein family: ChIP-seq (seedling)
- AT5G49800, Polyketide cyclase/dehydrase and lipid transport superfamily protein: ChIP-seq (seedling)
- AT5G50170, C2 calcium/lipid-binding and GRAM domain containing protein: ChIP-seq (seedling)
- AT5G50740, Heavy metal transport/detoxification superfamily protein: ChIP-seq (seedling)
- AT5G50840, alpha-taxilin-like protein: ChIP-seq (seedling)
- AT5G51170, U6 snRNA phosphodiesterase-like protein: ChIP-seq (seedling)
- OLEO3 (AT5G51210), oleosin3: ChIP-seq (seedling)
- AT5G51770, Protein kinase superfamily protein: ChIP-seq (seedling)
- LTI78 (AT5G52310), low-temperature-responsive protein 78 (LTI78) / desiccation-responsive protein 29A (RD29A): ChIP-seq (seedling)
- AT5G52495, tRNA-Leu: ChIP-seq (seedling)
- AT5G52820, WD-40 repeat family protein / notchless protein: ChIP-seq (seedling)
- AT5G52930, hypothetical protein (DUF295): ChIP-seq (seedling)
- AGP22 (AT5G53250), arabinogalactan protein 22: ChIP-seq (seedling)
- CRF3 (AT5G53290), cytokinin response factor 3: ChIP-seq (seedling)
- AT5G53420, CCT motif family protein: ChIP-seq (seedling)
- GRF7 (AT5G53660), growth-regulating factor 7: ChIP-seq (seedling)
- AT5G54030, Cysteine/Histidine-rich C1 domain family protein: ChIP-seq (seedling)
- U3D (AT5G54075), ncRNA: ChIP-seq (seedling)
- MAMI (AT5G54110), membrane-associated mannitol-induced: ChIP-seq (seedling)
- PORA (AT5G54190), protochlorophyllide oxidoreductase A: ChIP-seq (seedling)
- PDC2 (AT5G54960), pyruvate decarboxylase-2: ChIP-seq (seedling)
- AT5G54970, uncharacterized protein: ChIP-seq (seedling)
- MYB120 (AT5G55020), myb domain protein 120: ChIP-seq (seedling)
- AT5G55600, Agenet and bromo-adjacent homology (BAH) domain-containing protein: ChIP-seq (seedling)
- TEX1 (AT5G56130), Transducin/WD40 repeat-like superfamily protein: ChIP-seq (seedling)
- PRA1.G2 (AT5G56230), prenylated RAB acceptor 1.G2: ChIP-seq (seedling)
- AT5G56900, CwfJ-like family protein / zinc finger (CCCH-type) family protein: ChIP-seq (seedling)
- AT5G57760, uncharacterized protein: ChIP-seq (seedling)
- eIFiso4G1 (AT5G57870), MIF4G domain-containing protein / MA3 domain-containing protein: ChIP-seq (seedling)
- MPS1 (AT5G57880), multipolar spindle 1: ChIP-seq (seedling)
- AT5G58020, RTF2 RING-finger protein: ChIP-seq (seedling)
- TIL (AT5G58070), temperature-induced lipocalin: ChIP-seq (seedling)
- FHIT (AT5G58240), FRAGILE HISTIDINE TRIAD: ChIP-seq (seedling)
- SNX2a (AT5G58440), sorting nexin 2A: ChIP-seq (seedling)
- AT5G58480, O-Glycosyl hydrolases family 17 protein: ChIP-seq (seedling)
- ROC7 (AT5G58710), rotamase CYP 7: ChIP-seq (seedling)
- AT5G59060, reverse transcriptase family protein: ChIP-seq (seedling)
- AT5G59070, UDP-Glycosyltransferase superfamily protein: ChIP-seq (seedling)
- TOPP2 (AT5G59160), type one serine/threonine protein phosphatase 2: ChIP-seq (seedling)
- BOA (AT5G59570), Homeodomain-like superfamily protein: ChIP-seq (seedling)
- AT5G59660, Leucine-rich repeat protein kinase family protein: ChIP-seq (seedling)
- AT5G59690, Histone superfamily protein: ChIP-seq (seedling)
- AT5G59840, Ras-related small GTP-binding family protein: ChIP-seq (seedling)
- AT5G60370, exonuclease V-like protein: ChIP-seq (seedling)
- GPAT9 (AT5G60620), glycerol-3-phosphate acyltransferase 9: ChIP-seq (seedling)
- PDCB1 (AT5G61130), plasmodesmata callose-binding protein 1: ChIP-seq (seedling)
- AT5G61190, putative endonuclease or glycosyl hydrolase with C2H2-type zinc finger domain-containing protein: ChIP-seq (seedling)
- AT5G61540, N-terminal nucleophile aminohydrolases (Ntn hydrolases) superfamily protein: ChIP-seq (seedling)
- IQD23 (AT5G62070), IQ-domain 23: ChIP-seq (seedling)
- AT5G62660, F-box and associated interaction domains-containing protein: ChIP-seq (seedling)
- AT5G63020, Disease resistance protein (CC-NBS-LRR class) family: ChIP-seq (seedling)
- HDA6 (AT5G63110), histone deacetylase 6: ChIP-seq (seedling)
- AT5G63380, AMP-dependent synthetase and ligase family protein: ChIP-seq (seedling)
- AT5G63440, hypothetical protein (DUF167): ChIP-seq (seedling)
- AT5G63480, mediator of RNA polymerase II transcription subunit: ChIP-seq (seedling)
- FLS5 (AT5G63600), flavonol synthase 5: ChIP-seq (seedling)
- NAC102 (AT5G63790), NAC domain containing protein 102: ChIP-seq (seedling)
- FCLY (AT5G63910), farnesylcysteine lyase: ChIP-seq (seedling)
- AT5G63990, Inositol monophosphatase family protein: ChIP-seq (seedling)
- AT5G64170, dentin sialophosphoprotein-like protein: ChIP-seq (seedling)
- AT5G64180, tropomyosin: ChIP-seq (seedling)
- AT5G64420, DNA polymerase V family: ChIP-seq (seedling)
- ATH13 (AT5G64940), ABC2 homolog 13: ChIP-seq (seedling)
- AT5G65220, Ribosomal L29 family protein: ChIP-seq (seedling)
- AT5G65260, RNA-binding (RRM/RBD/RNP motifs) family protein: ChIP-seq (seedling)
- RABA4a (AT5G65270), RAB GTPase homolog A4A: ChIP-seq (seedling)
- ATSAC1B (AT5G66020), Phosphoinositide phosphatase family protein: ChIP-seq (seedling)
- DIM1B (AT5G66360), Ribosomal RNA adenine dimethylase family protein: ChIP-seq (seedling)
- AT5G66440, tRNA-methyltransferase non-catalytic subunit trm6MTase subunit: ChIP-seq (seedling)
- AT5G66755, tRNA-Glu: ChIP-seq (seedling)
- SDH1-1 (AT5G66760), succinate dehydrogenase 1-1: ChIP-seq (seedling)
- PUB49 (AT5G67530), plant U-box 49: ChIP-seq (seedling)
- AT5G67630, P-loop containing nucleoside triphosphate hydrolases superfamily protein: ChIP-seq (seedling)
- AT1G05670, Pentatricopeptide repeat (PPR-like) superfamily protein: ChIP-seq (seedling), motif
- AT1G28390, Protein kinase superfamily protein: ChIP-seq (seedling), motif
- AGL23 (AT1G65360), AGAMOUS-like 23: ChIP-seq (seedling), motif
- AGL41 (AT2G26880), AGAMOUS-like 41: ChIP-seq (seedling), motif
- AT3G59320, solute carrier family 35 protein (DUF914): ChIP-seq (seedling), motif
- AT5G28442, quinoprotein amine dehydrogenase, beta chain-like; RIC1-like guanyl-nucleotide exchange factor: ChIP-seq (seedling), motif
- bZIP43 (AT5G38800), basic leucine-zipper 43: ChIP-seq (seedling), motif
- AT5G43730, Disease resistance protein (CC-NBS-LRR class) family: ChIP-seq (seedling), motif
- AT5G61940, Ubiquitin carboxyl-terminal hydrolase-related protein: ChIP-seq (seedling), motif
- AT4G25710, Galactose oxidase/kelch repeat superfamily protein: ChIP-seq (seedling), motif, motif_CE
- HR3 (AT3G50470), homolog of RPW8 3: ChIP-seq (seedling), motif, motif_CE, motif_DGF (seedling)
- AT1G49850, RING/U-box superfamily protein: ChIP-seq (seedling), motif, motif_DGF (seed coat)
- AT1G52730, Transducin/WD40 repeat-like superfamily protein: ChIP-seq (seedling), motif, motif_DGF (seed coat)
- TBP2 (AT1G55520), TATA binding protein 2: ChIP-seq (seedling), motif, motif_DGF (seed coat)
- VCS (AT3G13300), Transducin/WD40 repeat-like superfamily protein: ChIP-seq (seedling), motif, motif_DGF (seed coat)
- AT5G33300, chromosome-associated kinesin-like protein: ChIP-seq (seedling), motif, motif_DGF (seed coat)
- AT2G44380, Cysteine/Histidine-rich C1 domain family protein: ChIP-seq (seedling), motif, motif_DGF (seedling)
- AT5G16250, uncharacterized protein: ChIP-seq (seedling), motif, motif_DGF (seedling)
- AT5G58920, homeobox prospero protein: ChIP-seq (seedling), motif, motif_DGF (seedling)

Regulon: HB5 regulon
Regulator gene: AT5G65310, homeobox protein 5
